Type: chemical
Organism: Homo sapiens

Targets:
- [this chemical] down-regulates BCL2 by chemical inhibition. PMID 23336025

Regulator: gossypol
Identifier: CHEBI:28584